Organism: Geotalea daltonii (strain DSM 22248 / JCM 15807 / FRC-32) (Geobacter daltonii)

Member: 7-cyano-7-deazaguanine synthase, gene queC (Geob_0700), UniProt B9M0M7, EC 6.3.4.20
  7-carboxy-7-carbaguanine + NH4(+) + 2 ATP => 7-cyano-7-carbaguanine + 2 AMP + 2 diphosphate + 2 H(+) [RHEA:27982]
  7-carboxy-7-carbaguanine + ATP + H(+) => 7-carboxyadenylyl-7-carbaguanine + diphosphate [RHEA:85175]
  7-carboxyadenylyl-7-carbaguanine + NH4(+) => 7-amido-7-carbaguanine + AMP + 2 H(+) [RHEA:85179]
  7-amido-7-carbaguanine + ATP => 7-iminomethyladenylyl-7-carbaguanine + diphosphate [RHEA:85183]
  7-iminomethyladenylyl-7-carbaguanine => 7-cyano-7-carbaguanine + AMP + H(+) [RHEA:85187]
  Cofactors: Zn(2+)
  Evidence for the pathway: by sequence model

Pathway: 7-cyano-7-deazaguanine biosynthesis (purine metabolism) in Geotalea daltonii (strain DSM 22248 / JCM 15807 / FRC-32) (Geobacter daltonii).
